Reaction: DIACYLGLYCEROL (MNXM1108365) + H2O (WATER) = a monoglyceride (MNXM162272) + Fatty-Acids (MNXM728578)
Not balanced or not checked.
Compounds:
- DIACYLGLYCEROL (MNXM1108365; seedM:cpd26855), C5H6O5*2, charge 0, SMILES [*]C(=O)OCC(CO)OC([*])=O
- H2O (WATER; mnx:WATER), H2O, charge 0, SMILES [H]O[H]
- a monoglyceride (MNXM162272; metacycM:Monoacylglycerols)
- Fatty-Acids (MNXM728578; seedM:cpd27058), CHO2*, charge 0, SMILES [*]C(=O)O[H]

The same reaction in each source database:
- ModelSEED: H2O + DIACYLGLYCEROL = Fatty-Acids + Monoacylglycerols

Names: RXN-12434.c
EC numbers: 3.1.1.-
Source identifiers: ModelSEED rxn22902
MetaNetX MNXR176421
